benzo(g)chrysene
Homo sapiens, Comparative Toxicogenomics Database, MeSH C100422

Interactions in context:
- GSTP1 gene polymorphism affects the metabolism of benzo(g)chrysene analog (PMID 9850062)
- GSTP1 protein affects the metabolism of [benzo(g)chrysene co-treated with Glutathione] (PMID 9403173)
